Pathway figure: Schematic diagram shows that TM suppressed the secretion of NO, TNFA, and IL-1B by reducing the bioavailability of copper and the activity of its downstream ROS/TRAF6/AKT/NFKB signaling pathway
Paper: Tetrathiomolybdate Treatment Leads to the Suppression of Inflammatory Responses through the TRAF6/NFκB Pathway in LPS-Stimulated BV-2 Microglia. Zhuo Wang, et al. Front Aging Neurosci. 2018;10:9. PMC5835334, F7
Candidate Homo sapiens genes, from OCR of the figure and alias matching: TOLLIP, MYD88, TRAF6, IL1B, NEB
Candidate Mus musculus genes, from OCR of the figure and alias matching: tm, Tollip, Myd88, Traf6, Neb

Caption: The schematic diagram shows that TM suppressed the secretion of NO, TNF-α, and IL-1β by reducing the bioavailability of copper and the activity of its downstream ROS/TRAF6/AKT/NFκB signaling pathway.
